MNXR200157: reaction in the MetaNetX namespace

Reaction: PMF (MNXM01) [side 1] + a lipid-linked O-antigen repeat unit (MNXM1566467) [side 2] = PMF (MNXM01) [side 2] + a lipid-linked O-antigen repeat unit (MNXM1566467) [side 1]
Mass and charge balanced. Transport between compartments.
EC numbers: 7.5.99.a

The same reaction in each source database:
- MetaCyc RXN-23613: a lipid-linked O-antigen repeat unit [inside] + H+ [outside] => a lipid-linked O-antigen repeat unit [outside] + H+ [inside]
